PAF1: innate immunity interactions
Curated in InnateDB. Organism: Homo sapiens.

PAF1 interacts with DUSP1 (physical association; DUSP1 dna). chromatin immunoprecipitation assay, epithelial cell, cervical cancer cell line, PMID 26217014
PAF1 interacts with EIF4EBP3 (physical association; EIF4EBP3 dna). chromatin immunoprecipitation assay, epithelial cell, embryonic kidney cell line, PMID 22297294
PAF1 interacts with FAM43A (physical association; FAM43A dna). chromatin immunoprecipitation assay, epithelial cell, cervical cancer cell line, PMID 26217014
PAF1 interacts with PLAUR (physical association; PLAUR dna). chromatin immunoprecipitation assay, epithelial cell, cervical cancer cell line, PMID 26217014